Organism: Homo sapiens
Source: PhosphoSitePlus regulatory sites

Modified sites with a known effect (2):
- Y106 phosphorylation: EDPVTVEyITRYIAS | domain Proteasome | function: protein stabilization; ubiquitination | PMID 25620702
- Y153 phosphorylation: QTDPSGTyHAWKANA | domain Proteasome | function: enzymatic activity, inhibited | process: cell cycle regulation | PMID 16678104

Protein: PSMA7 (proteasome 20S subunit alpha 7)
Protein type: EC 3.4.25.1; Protease; Proteasome complex
UniProt: O14818
